Subunit: HCN4
Organism: Homo sapiens

Complexes listed under this subunit:
- HCN4 channel complex: HCN4 x4 [ComplexPortal, PDB; PMID 19555650, 17178405, 22006928, 20829353, 14755292, 25580535, 19181406; PDB:3otf, PDB:6gyo, PDB:4hbn, PDB:4kl1, PDB:4nvp, PDB:6gyn, PDB:3u11]